probable transcriptional regulator (PA0701)

Organism: Pseudomonas aeruginosa PAO1
Location: Cytoplasmic
General function: regulation of transcription, DNA-templated
Specific function: sequence-specific DNA binding transcription factor activity